Organism: Homo sapiens

Regulation collected from pathway and interaction resources:
1. SRC (Proto-oncogene tyrosine-protein kinase Src) acts on [this gene product] [PhosphoSite, REACH, RLIMS-P, Sparser, iPTMnet; PMID 19012732, 21513978, 22544307, 28754031]
2. LYN (Tyrosine-protein kinase Lyn) acts on [this gene product] [PhosphoSite, REACH; PMID 21513978, 22544307, 31075141]
3. Phosphorylation at Tyr176 by SRC [PhosphoSite, REACH, RLIMS-P, Sparser; PMID 19012732, 21513978, 22544307, 28754031]; LYN [PhosphoSite, REACH; PMID 21513978]
4. Binding partners, no direction known: VAPA [HINT, IntAct, Lit-BM-17; PMID 26496610, 33961781, 35271311, 21900206]; VAPB [BioGRID, HINT; PMID 30841933, 33961781, 35271311]; YWHAB [BioGRID, DOMINO, HINT, HPRD, IntAct, Lit-BM-17, SPIKE; PMID 21972092, 15324660, 17353931, 18771726, 33961781, 17145710]; YWHAG [DOMINO, HINT, HPRD, IntAct, Lit-BM-17, SPIKE; PMID 15324660, 17353931, 18771726, 20936779, 17145710]; YWHAZ [HINT, SPIKE; PMID 35271311, 20936779]

Intercellular roles and location: intracellular, transmembrane, transmembrane predicted

Target: RMDN3
Identifier: Q96TC7
Protein name: Regulator of microtubule dynamics protein 3